indeno(1,2,3-cd)pyrene
Rattus norvegicus, Comparative Toxicogenomics Database, MeSH C041508

Indeno(1,2,3-cd)pyrene results in increased activity of protein:
- Ahr (PMID 25500124)
- Cyp1a1 (PMID 10190573)

Interactions in context:
- indeno(1,2,3-cd)pyrene binds to and results in increased activity of AHR protein (PMID 11525907, 12850102)
